Text mining of the figure suggests these Homo sapiens genes: MX1, IFIT1, IFIT3, IFITM1, IRF7, FITM2, IFITM3, VSIG4, TYROBP, C4A, C1QB, C1QA, SERPING1, C4B, C1R, C1QC, CRP, C1S
Text mining of the figure suggests these Mus musculus genes: Mx1, Ifit1, Ifit3, Ifitm1, Irf7, Fitm2, Ifitm3, Vsig4, Tyrobp, C4a, C1qb, C1qa, Serping1, C4b, C1qc, Crp

Caption: Protein-protein interaction (PPI) network analysis of two female-bias hub genes IFITM3 (A) and C1QA (B). The hub gene IFITM3 was involved in type I interferon signaling pathway, while gene C1QA contributed to complement activation of classical pathway.
Paper: Sex-specific differences of humoral immunity and transcriptome diversification in older adults vaccinated with inactivated quadrivalent influenza vaccines. Jing Yang, et al. Aging (Albany NY). 2021 Apr 15;13(7):9801-9819. PMC8064175, F5
Pathway figure: Sex-specific differences of humoral immunity and transcriptome diversification in older adults vaccinated with inactivated quadrivalent influenza vaccines
